Automatic matches of the figure's words to Homo sapiens gene names (unchecked): TTBK2, HDAC6, CEP97, CEP290, PLK1, DVL2

Caption: Cilia assembly and disassembly cycle. Role of Plk1 and Aurora A in activating tubulin deacetylation for cilia disassembly (left). Cilia assembly pathway (right).
Paper: The Centrosome and Its Duplication Cycle. Jingyan Fu, et al. Cold Spring Harb Perspect Biol. 2015 Feb;7(2):a015800. PMC4315929, F7
Pathway figure: Cilia assembly and disassembly cycle
